CDK3
Organism: Homo sapiens
Identifier: Q00526
Protein name: Cyclin-dependent kinase 3

Regulation collected from pathway and interaction resources:
1. CDK3 (Cyclin-dependent kinase 3) acts on CDK3 [HPRD, HPRD-phos, iPTMnet; PMID 16964243, 17016520, 17192257, 17287340, 18491316, 18669648, 18691976, 18707149, 19651622, 19664995, 19901323, 20230923]
2. CDKN1A (Cyclin-dependent kinase inhibitor 1) inhibits CDK3 [HINT, HPRD, HuRI, IntAct, Lit-BM-17, SIGNOR; PMID 24218572, 33961781, 9811456, 32296183, 23443559, 23602568, 26186194, 7626805]
3. Signalling regulators without a cited paper, each activates CDK3: SMURF1, TRIM25 [Wang]
4. MYCN (N-myc proto-oncogene protein) induces transcription of CDK3 [HTRI, HTRIdb, DoRothEA confidence D; PMID 16093321]
5. Phosphorylation at Thr14 by CDK3 [HPRD, KEA, PhosphoSite, phosphoELM; PMID 16964243, 17192257, 17287340, 18669648, 19651622, 19664995, 19901323]
6. Phosphorylation at Tyr15 by CDK3 [HPRD, KEA, PhosphoSite, phosphoELM; PMID 16964243, 17016520, 17192257, 17287340, 18491316, 18669648, 18691976, 18707149, 19651622, 19664995, 19901323]
7. Phosphorylation at Tyr19 by CDK3 [HPRD, KEA, PhosphoSite, phosphoELM; PMID 17192257, 18669648]
8. Phosphorylation at Thr160 by CDK3 [HPRD, KEA, PhosphoSite, phosphoELM; PMID 17192257, 18669648, 18691976, 19651622, 20230923]
9. Phosphorylation at Ser207 by CDK3 [HPRD, KEA, PhosphoSite, phosphoELM; PMID 17192257]
10. Binding partners, no direction known: CCNE2 [HINT, HPRD, IntAct, Lit-BM-17; PMID 33961781, 9840943, 26186194]; CKS2 [HINT, HuRI, IntAct; PMID 33961781, 32296183]; HSP90AB1 [HINT, IntAct, Lit-BM-17; PMID 33961781, 22939624, 26186194]

Intercellular roles and location: intracellular, receptor